# PRMT6
Organism: Homo sapiens
Modification: methylation
Protein name: Protein arginine N-methyltransferase 6

Substrates and sites (the sources may list a subunit or partner of the modifying enzyme):
- HMGA1: Arg58 [HPRD, dbPTM; PMID 16293633, 16159886]; Arg60 [HPRD, dbPTM; PMID 16293633, 16159886]
- POLB: Arg83 [dbPTM; PMID 16600869]; Arg152 [dbPTM; PMID 16600869]
- SIRT7: Arg388 [SIGNOR; PMID 30420520]